Text mining of the figure suggests these Homo sapiens genes: JAK1, TYK2, STAT1, SOCS1, STAT2, USP18, MX2
Text mining of the figure suggests these Mus musculus genes: Jak1, Tyk2, Stat1, Socs1, Stat2, Usp18, Irf9, Mx2

Caption: The key steps of the pathway in response to IFN-α are highlighted. IFN binds to the receptor and activates JAK1 and TYK2, which subsequently activate the STATs in the cytoplasm, all by phosphorylation. The phosphorylated STATs and IRF9 form the transcription complex ISGF3, which translocates to the nucleus, where it activates hundreds of ISGs, including IRF9, Mx2 and SOCS1. Heatmap summarizing all analyzed mouse-human correlations. E. Phase I metabolizing enzymes; and F. carriers differentially expressed in human liver disease
Paper: A comparative computational analysis of IFN-alpha pharmacokinetics and its induced cellular response in mice and humans. Priyata Kalra, et al. PLoS Comput Biol. 2025 Sep;21(9). PMC12500084, F2
Pathway figure: Illustration of the canonical JAK/STAT pathway
